Pathway figure: Pollen-induced activation of the innate immune system and Th2 polarization
Paper: Initiating pollen sensitization – complex source, complex mechanisms. Lisa Pointner, et al. Clin Transl Allergy. 2020;10:36. PMC7461309, F1
Candidate Homo sapiens genes, from OCR of the figure and alias matching: GATA3, STAT6, CCL17, CXCR5, CCL22, CXCL13, IRF4, TLR4, ST2, TSLP, IL33, IL25, TNF
Candidate Mus musculus genes, from OCR of the figure and alias matching: Stat6, Ccl17, Cxcr5, Ccl22, Cxcl13, Irf4, Tlr4, Tslp, Par2, Tnf

Caption: Pollen-induced activation of the innate immune system and Th2 polarization. The initiation of allergic sensitization is a complex network of diverse immune cells, such as DCs, ILC2s and neutrophils. Upon encounter with the epithelium the pollen hydrates and releases its content including allergens and various other bioactive molecules (1). At the epithelium (2), this immunogenic cocktail causes the disruption of the epithelial membrane, activates PRRs such as TLR4 and PAR2, triggers the release of alarmins (TSLP, IL-25 and IL-33), and induces oxidative stress and secretion of IL-8 and other pro-inflammatory cytokines (IL-1, IL-6 and TNFα). In turn, DCs are activated (upregulation of surface markers including OX40L and notch ligands), migrate to the lymph nodes (expression of CXCR5), where they present processed antigens via MHC-II to naïve T cells (3). Th2 polarization occurs either STAT6/GATA-3/IL-4-dependent (4A) or -independent via the NF-κB/STAT5 pathway and the contribution of ILC2s (4B). The origin of initial IL-4 for Th2 polarization is still a matter of discussion; proposed candidate are basophils and NKT cells. Once a Th2 immune response has been initiated, a class-switch of B cells to antigen-specific IgE-producing plasma cells occurs resulting in the sensitization of susceptible individuals to pollen allergens (5). CCL17, CCL22 chemokine (C–C motif) ligand 17 and 22, CCR7 C–C chemokine receptor type 7, CD80, CD86 and CD40 cluster of differentiation 80, 86 and 40, CXCL-13 C-X-C motif chemokine 13, CXCR5 C-X-C chemokine receptor type 5, DCs dendritic cells, GATA-3 GATA binding protein 3, IL- Interleukin, ILC2 type 2 innate lymphoid cells, IRF4 interferon regulatory factor 4, NF-κB nuclear factor 'kappa-light-chain-enhancer' of activated B cells, NKT natural killer T, OX40L OX40 ligand, PARs protease activated receptors, PRRs pattern recognition receptors, ROS reactive oxygen species, ST2 IL-33 receptor, STAT5, STAT6 signal transducer and activator of transcription 5 and 6, Th T helper cells, TLR4 toll-like receptor 4, TNFα Tumor necrosis factor alpha, TSLP thymic stromal lymphopoietin
